MNXR185047: alpha-mannan endo-1,2-alpha-mannanase

Reaction: 3-alpha-D-mannopyranosyl-alpha-D-mannopyranose (MNXM4325) + Branched-truncated-alpha-1-6-mannans (MNXM744233) = Branched-alpha-1-6-mannans (MNXM744334) + H2O (WATER)
Mass and charge balanced.
Compounds:
- 3-alpha-D-mannopyranosyl-alpha-D-mannopyranose (MNXM4325; chebi:61663), C12H22O11, charge 0, SMILES OC[C@H]1O[C@H](O[C@@H]2[C@H](O)[C@@H](O)O[C@H](CO)[C@H]2O)[C@@H](O)[C@@H](O)[C@@H]1O
- Branched-truncated-alpha-1-6-mannans (MNXM744233; seedM:cpd36424), C30H50O26*2, charge 0, SMILES [*]O[C@@H]1O[C@H](CO[C@@H]2O[C@H](CO[C@@H]3O[C@H](CO[C@@H]4O[C@H](CO)[C@@H](O[*])[C@H](O)[C@@H]4O)[C@@H](O)[C@H](O)[C@@H]3O)[C@@H](O)[C@H](O)[C@@H]2O[C@@H]2O[C@H](CO)[C@@H](O)[C@H](O)[C@@H]2O)[C@@H](O)[C@H](O)[C@@H]1O
- Branched-alpha-1-6-mannans (MNXM744334; seedM:cpd36989), C42H70O36*2, charge 0, SMILES [*]O[C@@H]1O[C@H](CO[C@@H]2O[C@H](CO[C@@H]3O[C@H](CO[C@@H]4O[C@H](CO)[C@@H](O[*])[C@H](O)[C@@H]4O)[C@@H](O)[C@H](O)[C@@H]3O)[C@@H](O)[C@H](O)[C@@H]2O[C@@H]2O[C@H](CO)[C@@H](O)[C@H](O)[C@@H]2O[C@@H]2O[C@H](CO)[C@@H](O)[C@H](O[C@@H]3O[C@H](CO)[C@@H](O)[C@H](O)[C@@H]3O)[C@@H]2O)[C@@H](O)[C@H](O)[C@@H]1O
- H2O (WATER; mnx:WATER), H2O, charge 0, SMILES [H]O[H]
EC numbers: 3.2.1.198 (alpha-mannan endo-1,2-alpha-mannanase)

The same reaction in each source database:
- ModelSEED rxn43258: H2O + Branched-alpha-1-6-mannans = 3-O-alpha-D-Mannopyranosyl-alpha-D-mannopyranose + Branched-truncated-alpha-1-6-mannans
